# Phosphodiesterase V inhibitor
KEGG drug group DG01509

[Class]
  Cardiovascular agent

[Members]
  Sildenafil
  D08514  Sildenafil (INN)
  D02229  Sildenafil citrate (JAN/USP)  <JP/US>
  D02008  Tadalafil (JAN/USP/INN)  <JP/US>
  Vardenafil
  D08668  Vardenafil (USAN/INN)
  D02731  Vardenafil dihydrochoride (USAN)
  D03260  Vardenafil hydrochloride hydrate (JAN)  <JP/US>
  D09989  Vardenafil hydrochloride (USP)
  D03217  Avanafil (USAN/INN)  <US>
  D10027  Udenafil (USAN/INN)
  D00302  Dipyridamole (JP18/USP/INN)  <JP/US>
  Gisadenafil
  D09621  Gisadenafil (USAN/INN)
  D09622  Gisadenafil besylate (USAN)
  D03657  Dasantafil (USAN/INN)
